Ligand: TLR9
Organism: Homo sapiens
Protein name: Toll-like receptor 9

Receptors in cell-cell communication lists:
- HRAS (GTPase HRas): listed by Baccin 2019 (via LIANA), OmniPath ligrecextra; most lists have ligand and receptor the other way round; PMID 12867418